Pathway: protoporphyrin-IX biosynthesis
Organism: Chromohalobacter israelensis (strain ATCC BAA-138 / DSM 3043 / CIP 106854 / NCIMB 13768 / 1H11) (Chromohalobacter salexigens)

Class: Porphyrin-containing compound metabolism

Sub-pathway: 5-aminolevulinate from L-glutamyl-tRNA(Glu)
Step 1 of 2: Glutamyl-tRNA reductase, gene hemA (Csal_1528), UniProt Q1QXC7, EC 1.2.1.70
  (S)-4-amino-5-oxopentanoate + tRNA(Glu) + NADP(+) = L-glutamyl-tRNA(Glu) + NADPH + H(+) [RHEA:12344]
  Evidence for the pathway: by sequence model
Step 2 of 2: Glutamate-1-semialdehyde 2,1-aminomutase, gene hemL (Csal_3304), UniProt Q1QSB0, EC 5.4.3.8
  (S)-4-amino-5-oxopentanoate = 5-aminolevulinate [RHEA:14265]
  Cofactors: pyridoxal 5'-phosphate
  Location: Cytoplasm
  Evidence for the pathway: by sequence model

Sub-pathway: coproporphyrinogen-III from 5-aminolevulinate
Step 4 of 4: Uroporphyrinogen decarboxylase, gene hemE (Csal_0116), UniProt Q1R1C8, EC 4.1.1.37
  uroporphyrinogen III + 4 H(+) = coproporphyrinogen III + 4 CO2 [RHEA:19865]
  Location: Cytoplasm
  Evidence for the pathway: by sequence model

Sub-pathway: protoporphyrinogen-IX from coproporphyrinogen-III (O2 route)
Step 1 of 1: Oxygen-dependent coproporphyrinogen-III oxidase, gene hemF (Csal_2863), UniProt Q1QTJ9, EC 1.3.3.3
  coproporphyrinogen III + O2 + 2 H(+) = protoporphyrinogen IX + 2 CO2 + 2 H2O [RHEA:18257]
  Cofactors: a divalent metal cation
  Location: Cytoplasm
  Evidence for the pathway: by sequence model
